ICOA-13
Type: synthetic organic

Targets:
MT1 receptor [MTNR1A] (agonist, partial agonist, non-selective; pKi 5.0; human; PMID 28493341)
MT2 receptor [MTNR1B] (agonist, full agonist; pKi 5.5; human; PMID 28493341)